HADH: innate immunity interactions
Curated in InnateDB. Organism: Homo sapiens.

APP interacts with HADH (physical association). protein array, PMID 21832049